Caption: Construction of engineered S. oneidensis strains to enable acetate utilization and electricity generation based on synthetic biology strategies. A unique acetate utilization way constructing by ato1 and ato2 (the genes encoding succinyl: acetate coenzyme A transferase from G. sulfurreducens and gltA (the gene encoding citrate synthase) from S. oneidensis, which is free of energy-consuming and restores vitality of TCA in anaerobic conditions.
Paper: Construction of an Acetate Metabolic Pathway to Enhance Electron Generation of Engineered Shewanella oneidensis . Junqi Zhang, et al. Front Bioeng Biotechnol. 2021;9:757953. PMC8640130, F1
Pathway figure: Construction of an Acetate Metabolic Pathway to Enhance Electron Generation of Engineered Shewanella oneidensis
